# BI 749327
Type: synthetic organic

Targets:
1. TRPC6 [TRPC6] (channel blocker, antagonist; pIC50 7.9; human; PMID 31028142)
2. TRPC7 [TRPC7] (channel blocker, antagonist; pIC50 6.3; human; PMID 31028142)